Organism: Pasteurella multocida (strain Pm70)

Member: 7-cyano-7-deazaguanine synthase, gene queC (PM0186), UniProt Q9CP69, EC 6.3.4.20
  7-carboxy-7-carbaguanine + NH4(+) + 2 ATP => 7-cyano-7-carbaguanine + 2 AMP + 2 diphosphate + 2 H(+) [RHEA:27982]
  7-carboxy-7-carbaguanine + ATP + H(+) => 7-carboxyadenylyl-7-carbaguanine + diphosphate [RHEA:85175]
  7-carboxyadenylyl-7-carbaguanine + NH4(+) => 7-amido-7-carbaguanine + AMP + 2 H(+) [RHEA:85179]
  7-amido-7-carbaguanine + ATP => 7-iminomethyladenylyl-7-carbaguanine + diphosphate [RHEA:85183]
  7-iminomethyladenylyl-7-carbaguanine => 7-cyano-7-carbaguanine + AMP + H(+) [RHEA:85187]
  Cofactors: Zn(2+)
  Function: Catalyzes the ATP-dependent conversion of 7-carboxy-7-deazaguanine (CDG) to 7-cyano-7-deazaguanine (preQ(0)).
  Evidence for the pathway: by sequence model

Pathway: 7-cyano-7-deazaguanine biosynthesis (purine metabolism) in Pasteurella multocida (strain Pm70).
